Regulon: Crp regulon
Organism: Trichodesmium erythraeum IMS101
Source: RegPrecise 3
Regulator type: Transcription factor
Regulation mode: repressor (activator)
Size: 16 genes in 12 operons
Method: comparative genomics reconstruction; positions are relative to the first gene's start codon
Effector: Cyclic 3',5'-AMP
Regulator family: CRP
Regulator locus tag: Tery_1557
Regulog: Crp - Cyanobacteria

Regulated operons:
- hesA. Site: AGTGACTCAAGTCAAC at -98 (score 4.2). Genes: hesA (Tery_4143): Nitrogen fixation related protein.
- coxB-coxA. Sites: TGTAACCTAAAACAAA at -193 (score 4); TCTGAGAAATATCAAA at -93 (score 3.9). Genes: coxB (Tery_1779): Cytochrome c oxidase subunit 2 (EC 1.9.3.1); coxA (Tery_1778): Cytochrome c oxidase subunit 1 (EC 1.9.3.1).
- nifX-nifK1-nifW. Site: ACTGATTTTATTCATA at 21 (score 4.3). Genes: nifX (Tery_4140): Nitrogen fixation protein; nifK1 (Tery_4141): Nitrogen fixation protein; nifW (Tery_4142): Nitrogenase-stabilizing/protective protein.
- cce_0244. Site: AATGATCAAAATTATA at -345 (score 4). Genes: cce_0244 (Tery_3463): Conserved hypothetical protein.
- nifB. Site: TATGACTTATAGCATG at -356 (score 3.7). Genes: nifB (Tery_4133): FeMo nitrogenase cofactor biosynthesis protein.
- gap2. Site: TATGATAATTCTCAAG at -410 (score 3.6). Genes: gap2 (Tery_4030): Glyceraldehyde-3-phosphate dehydrogenase (EC 1.2.1.59).
- slr1503. Site: CATGGTTTTAATCATA at -99 (score 3.9). Genes: slr1503 (Tery_2155): Predicted aldo/keto reductase.
- SYNPCC7002_A2113. Site: AATGATCTTAATCAAA at -50 (score 4.7). Genes: SYNPCC7002_A2113 (Tery_0156): Transglutaminase-like protein.
- ppa. Site: AATGATAGAGTTCACG at -237 (score 3.9). Genes: ppa (Tery_1519): inorganic pyrophosphatase.
- crp-sll1372. Site: CATGATCAAAGTCAAG at -259 (score 4.2). Genes: crp (Tery_1557): cAMP responsive transcription regulator, Fnr-Crp family; sll1372 (Tery_1556): Predicted membrane protein.
- apcC. Site: AATGTTTAAGATCACA at 5 (score 4.2). Genes: apcC (Tery_3647): Phycobilisome linker polypeptide, allophycocyanin-associated.
- sigF. Site: TGTGTTTGATATCACA at -118 (score 4.1). Genes: sigF (Tery_3916): RNA polymerase sigma-37.
